Guanethidine sulfate (USAN)
KEGG drug D02237

Properties:
* Formula: (C10H22N4)2. H2SO4
* Exact mass: 494.3363
* Mol weight: 494.70

Efficacy:
* Antihypertensive, Noradrenaline release inhibitor

Targets:
* SLC6A2 (NAT1)

Pathways of the targets:
* Synaptic vesicle cycle (hsa04721)

Class:
* Cardiovascular agent
* DG01739  Peripherally-acting antiadrenergic
* Neuropsychiatric agent
* DG03085  Selective norepinephrine reuptake inhibitor (NRI)
* Ophthalmic agent
* DG03201  Intraocular pressure lowering agent

Classification:
* Anatomical Therapeutic Chemical (ATC) classification > C CARDIOVASCULAR SYSTEM > C02 ANTIHYPERTENSIVES > C02C ANTIADRENERGIC AGENTS, PERIPHERALLY ACTING > C02CC Guanidine derivatives > C02CC02 Guanethidine
* Anatomical Therapeutic Chemical (ATC) classification > S SENSORY ORGANS > S01 OPHTHALMOLOGICALS > S01E ANTIGLAUCOMA PREPARATIONS AND MIOTICS > S01EX Other antiglaucoma preparations > S01EX01 Guanethidine
* Drug groups > Cardiovascular agent > DG01739  Peripherally-acting antiadrenergic > DG00258  Guanethidine
* Drug groups > Neuropsychiatric agent > DG03085  Selective norepinephrine reuptake inhibitor (NRI) > DG00258  Guanethidine
* Drug groups > Ophthalmic agent > DG03201  Intraocular pressure lowering agent > DG00258  Guanethidine
* Target-based classification of drugs > Transporters > Solute carrier family > SLC6 > SLC6A2 (NAT1)

Comment:
* Guanidine derivative
* ATC code: C02CC02 S01EX01
* Chemical structure group: DG00258

Cross-references:
* CAS: 60-02-6
* PubChem: 7849296
* ChEBI: 51017
* LigandBox: D02237
* J-GLOBAL: J231.279D
